solute carrier family 38 (sodium-coupled neutral amino acid transporter), member 5
KEGG ortholog K14992
Symbol: SLC38A5, SNAT5

Pathways:
* GABAergic synapse (map04727)

Functional classification:
* KEGG Orthology (KO) > Brite Hierarchies > Protein families: signaling and cellular processes > Transporters
* Transporters > Solute carrier family (SLC) > SLC38: System A and System N sodium-coupled neutral amino acid transporter

Genes in model organisms:
* Homo sapiens (human): SLC38A5
* Mus musculus (house mouse): Slc38a5
* Rattus norvegicus (rat): Slc38a5
* Danio rerio (zebrafish): slc38a5a, slc38a5b

Cross-references:
* GO: 0015187
* TC: 2.A.18.6.8 2.A.18.6.15

References:
* Mackenzie B and Erickson JD. Sodium-coupled neutral amino acid (System N/A) transporters of the SLC38 gene family. Pflugers Arch 447:784-95 (2004) doi:10.1007/s00424-003-1117-9
